Category: Muscle hypotonia
Organism: Homo sapiens
Source: DisGeNet, disease

Members (6):
ABAT, CHST14, KANSL1, LETM1, MECP2, RRM2B